MNXR182626: Digalactosyldiacylglycerol synthase

Reaction: UDP + 1-18:2-2-16:0-digalactosyldiacylglycerol = UDP-alpha-D-galactose + 1-(9Z,12Z,15Z-octadecatrienoyl)-2-hexadecanoyl-3-beta-D-galactosyl-sn-glycerol
Not balanced or not checked.
Compounds:
- UDP (MNXM1102128; chebi:58223), C9H11N2O12P2, charge -3, SMILES O=C1C=CN([C@@H]2O[C@H](COP(=O)([O-])OP(=O)([O-])[O-])[C@@H](O)[C@H]2O)C(=O)N1
- 1-18:2-2-16:0-digalactosyldiacylglycerol (MNXM9562; metacycM:CPD-8161), C49H88O15, charge 0, SMILES CCCCC/C=C\C/C=C\CCCCCCCC(=O)OC[C@H](CO[C@@H]1O[C@H](CO[C@@H]2O[C@H](CO)[C@H](O)[C@H](O)[C@H]2O)[C@H](O)[C@H](O)[C@H]1O)OC(=O)CCCCCCCCCCCCCCC
- UDP-alpha-D-galactose (MNXM1104754; chebi:66914), C15H22N2O17P2, charge -2, SMILES O=C1C=CN([C@@H]2O[C@H](COP(=O)([O-])OP(=O)([O-])O[C@H]3O[C@H](CO)[C@H](O)[C@H](O)[C@H]3O)[C@@H](O)[C@H]2O)C(=O)N1
- 1-(9Z,12Z,15Z-octadecatrienoyl)-2-hexadecanoyl-3-beta-D-galactosyl-sn-glycerol (MNXM9567; slm:000500541), C43H76O10, charge 0, SMILES CC/C=C\C/C=C\C/C=C\CCCCCCCC(=O)OC[C@H](CO[C@@H]1O[C@H](CO)[C@H](O)[C@H](O)[C@H]1O)OC(=O)CCCCCCCCCCCCCCC
EC numbers: 2.4.1.241 (digalactosyldiacylglycerol synthase)

The same reaction in each source database:
- ModelSEED rxn38936 (Digalactosyldiacylglycerol synthase; RXN-1225.c.chlamyexp.CPD-8074_CPD-8161): UDP-galactose + 2 H+ + 1-(9Z,12Z,15Z-octadecatrienoyl)-2-hexadecanoyl-3-O-beta-D-galactosyl-sn-glycerol = UDP + 1-18:2-2-16:0-digalactosyldiacylglycerol
